MNXR178946: TRANS-RXNAVI-26524.ce.brachyexp.RIBULOSE_RIBULOSE

Reaction: PMF [side 1] + D-erythro-pentulose [side 1] = PMF [side 2] + D-erythro-pentulose [side 2]
Mass and charge balanced. Transport between compartments.
Compounds:
- PMF (MNXM01; mnx:PMF), H, charge 1, SMILES [H+]
- D-erythro-pentulose (MNXM507465; seedM:cpd29557)

The same reaction in each source database:
- ModelSEED rxn29664 (TRANS-RXNAVI-26524.ce.brachyexp.RIBULOSE_RIBULOSE): H+ [outside] + D-erythro-pentulose [outside] = H+ [inside] + D-erythro-pentulose [inside]
